FNIP1 (folliculin interacting protein 1)
Signalling relations curated in SPIKE. Organism: Homo sapiens.

Upstream: ATM regulates (effect not stated) FNIP1 by phosphorylation [Matsuoka 2007, PMID 17525332]